The Light-driven Anion-translocating Molecular Machine (LAMM) Family (TC 2.B.150)
============================================================

Transporter Classification Database family. Class 2: Electrochemical Potential-driven Transporters; subclass 2.B: Nonribosomally synthesized porters.

The Light-driven Anion-translocating Molecular Machine (LAMM) Family

New designs of light-driven anion-translocating molecular machines that do not involve conformational changes have been described (Qu et al. 2025). In the designed structures, the dramatic redistribution of positive charge from the electron acceptor to the donor moiety in the dipolar cation dye is driven by excited-state intramolecular charge transfer (ESICT). This shifts the anion binding site to the opposite side of the molecule, facilitating a fast and directional ion motion. The continuous reversible cycle arises from the fact that the forward motion occurs during the excited-state lifetime on the high-energy potential energy surface, whereas the reverse reaction proceeds on the ground-state potential energy surface. Thus, the light quanta not only provide the energy source but also serve as the factor that drives the ion in the specified direction.The unexpected observation about the anomalous dual-emission behavior of various phosphonium and pyridinium salts in nonpolar solvents has prompted the proposal of such a photoinduced counterion migration mechanism.

Unlike the ultrafast ESICT process, which occurs on a subpicosecond time scale, the appearance of a strongly Stokes-shifted emission band ─ attributed to anion translocation ─ is observed over tens to hundreds of picoseconds. Furthermore, it was shown that the increase in ion radius results in the retardation of anion motion, which can be adequately explained by the proposed mechanism. The interpretation of ion motion as a relaxation process toward electrostatic equilibrium is supported by the observed monoexponential decay of the spectral response function C(t) that is commonly used to describe the dynamics of solvent relaxations. Based on C(t) analysis, the dependence of the motion rate on the temperature and solvent viscosity demonstrated the absence of significant energy barriers during the process. Through structural modification of functional groups, the appended photoinduced intramolecular proton-transfer group anchored on the donor side enhances the efficiency of ion translocation.

Qu et al. 2025 summarized recent reports on photoinduced counterion migration and highlight its potential for enabling transmembrane ion transport. Although challenges in future practical applications still need to be addressed, the core principle of modulating the directionality of anion migration along the dipolar cationic backbone via ESICT offers a promising opportunity for a concise and general design strategy for molecular machines that simulate the active translocation of ions in biological systems.

Compared with natural membrane proteins, artificial ion transport systems across membranes have advantages in terms of structural simplicity, stability and cost-effectiveness. The review by Liu et al. 2025 outlines recent advances in artificial molecular machines to mimic the ion transport function of natural membrane proteins and achieve efficient and selective transmembrane transport. Different types of molecular machine-based transmembrane ion transport systems, such as unimolecular transmembrane ion transport systems, polymer transmembrane ion transport systems and supramolecular transmembrane ion transport systems, are analyzed to explore their potential applications in lipid bilayers. Subsequently, the challenges and future directions of molecular machines in regulating transmembrane ion transport are discussed (Liu et al. 2025).